Organelle disorders in dry eyeWhen ocular surface cells are exposed to dry eye risk factors, cellular organelles undergo structural and functional impairments
Ferroptosis and organelle roles in dry eye. Licheng Li, et al. iScience. 2025 Oct 17;28(10). PMC12508910, F2

Organelle disorders in dry eyeWhen ocular surface cells are exposed to dry eye risk factors, cellular organelles undergo structural and functional impairments. Mitochondria exhibit swelling, rupture, and depolarization, accompanied by extensive mPTP opening. There is a decrease in mitochondrial Ca2+, ATP, and mtDNA levels, alongside a decline in mitochondrial oxygen uptake capacity, and a sharp increase in mitochondrial ROS levels. Mitochondrial autophagy mediated by BNIP3L/NIX and PINK1 is initiated. Endoplasmic reticulum cisternae dilate, leading to a significant rise in endoplasmic reticulum stress characterized by the upregulation of stress-related proteins (BiP/GRP78, GRP94, XBP1, CHOP, and ATF4) and activation of the PERK-CHOP pathway of the UPR. Lysosomes show anomalies, including reduced count and increased engulfment of LDs. These result in impaired cell polarity, barrier function, reduced apical mucin 16 expression, decreased cell viability, increased apoptosis and oxidative stress, and diminished neural innervation. Abbreviations: mPTP, mitochondrial permeability transition pore; ATP, adenosine triphosphate; mtDNA, mitochondrial DNA; ER, endoplasmic reticulum; BiP/GRP78, heavy-chain binding protein/78-kDa glucose-regulated protein; GRP94, glucose-regulated protein 94; XBP1, X-box binding protein 1; CHOP, C/EBP-homologous protein; ATF4, activating transcription factor 4; UPR, unfolded protein response; LDs, lipid droplets

Automatic matches of the figure's words to Homo sapiens gene names (unchecked): XBP1, ATF4, PINK1
